Recon3D flux-consistent model: Vitamin C metabolism
Organism: Homo sapiens
10 reactions and 10 genes.

1. Gluconolactonase, Endoplasmic Reticulum, EC 3.1.1.17
   Proton + L-Gulonate ⇌ Water + L-Gulono-1,4-Lactone  (endoplasmic reticulum)
   Evidence: PMID 9296457

2. Glucuronolactone Reductase, EC 1.1.1.20
   Nicotinamide Adenine Dinucleotide Phosphate + L-Gulono-1,4-Lactone ⇌ Proton + Nicotinamide Adenine Dinucleotide Phosphate - Reduced + D-Glucurono-6,3-Lactone  (cytosol)

3. D-Glucuronolactone:NAD+ Oxidoreductase, EC 1.2.1.5
   2 Water + Nicotinamide Adenine Dinucleotide + D-Glucurono-6,3-Lactone → 3 Proton + Nicotinamide Adenine Dinucleotide - Reduced + D-Glucarate  (cytosol)
   Genes: ALDH9A1 or ALDH1A3 or ALDH3A2 or ALDH1A2 or ALDH3A1 or ALDH1A2 or ALDH1A1 or ALDH3B1 or ALDH1A2 or ALDH3B2
   Evidence: PMID 3779687

4. Uronolactonase, Endoplasmic Reticulum, EC 3.1.1.19
   Proton + D-Glucuronate ⇌ Water + D-Glucurono-6,3-Lactone  (endoplasmic reticulum)
   Evidence: PMID 13587494

5. RE2898C, EC 1.1.1.188
   Monodehydroascorbate → Dehydroascorbide  (cytosol)
   Evidence: PMID 11160563

6. L-Dehydroascorbate Lactonohydrolase, EC 3.1.1.17
   Water + Dehydroascorbide → Proton + (4R,5S)-4,5,6-Trihydroxy-2,3-Dioxohexanoate  (cytosol)
   Evidence: PMID 9296457

7. 2, 3-Dioxo-L-Gulonate:Hydrogen Peroxide Oxireductase
   Hydrogen Peroxide + (4R,5S)-4,5,6-Trihydroxy-2,3-Dioxohexanoate → 2 Proton + Oxalate + L-Threonate  (cytosol)
   Evidence: PMID 10727845, 9296457

8. Dehydroascorbate Reductase, EC 1.6.5.4
   Nicotinamide Adenine Dinucleotide Phosphate - Reduced + Dehydroascorbide → Nicotinamide Adenine Dinucleotide Phosphate + L-Ascorbate  (cytosol)
   Genes: GLRX or GLRX2 or GLRX2
   Evidence: PMID 11297543

9. Ascorbic Acid Oxidase
   3 Proton + L-Ascorbate + 2 Superoxide → 2 Hydrogen Peroxide + Dehydroascorbide  (cytosol)

10. Glutathione Dehydrogenase (Dehydroascorbate Reductase), EC 1.8.5.1
   Dehydroascorbide + 2 Reduced Glutathione → Proton + L-Ascorbate + Glutathione Disulfide (Oxidized Glutathione)  (cytosol)
   Evidence: PMID 15970797, 16399380
   Note: NCD. activity catalyzed by GSTO2-2